Regulator: GPS1
Type: protein
Organism: Homo sapiens
Identifier: Q13098
Protein name: COP9 signalosome complex subunit 1

Targets:
1. GPS1 is a component of COP9 signalosome variant 1 (complex). PMID 18850735
2. GPS1 is a component of COP9 signalosome variant 2 (complex). PMID 18850735